Automatic matches of the figure's words to Homo sapiens gene names (unchecked): NTRK2, GRHPR, WDTC1, SLC9A6, BRD2, BDNF

Caption: (A) NHE6/TrkB signaling endosome in a wild-type neuron. Left. Schema of an endosome. Acidification is regulated by the vacuolar-type H+-ATPase (V-ATPase) which pumps protons into the endosome lumen, and NHE6 which allows for proton exit via exchange with Na+. On the right, TrkB endosome signaling (radio-waves) is depicted. With binding of BDNF, TrkB is endocytosed and signals from within endosomes. Endosomes are either recycled or traffic through a series of increasingly acidic endosomal compartments leading to degradation in the lysosome. This signaling process contributes substantially to promoting arborization in developing neurons. (B) Depiction of NHE6/TrkB signaling endosome in the NHE6 null neuron. Left. Without NHE6 proton exit from the endosome is impeded resulting in accelerated acidification of the endosome. On the right, upon BDNF binding and endocytosis, the endosomal lumen has accelerated acidification which results in increased degradation of TrkB and attenuated TrkB signaling which leads to an impoverishment of axonal and dendritic arbors.
Paper: Christianson syndrome protein NHE6 modulates TrkB endosomal signaling required for neuronal circuit development. Qing Ouyang, et al. Neuron. ;80(1):10.1016/j.neuron.2013.07.043. PMC3830955, Figure 9
Pathway figure: Christianson syndrome protein NHE6 modulates TrkB endosomal signaling required for neuronal circuit development
